A schematic view of APP proteolytic cleavage
Oxidative stress and the amyloid beta peptide in Alzheimer’s disease. C. Cheignon, et al. Redox Biol. 2018 Apr;14:450-464. PMC5680523, F1

A schematic view of APP proteolytic cleavage. In the non-amyloidogenic pathway, APP is first cleaved by α-secretase and then by γ-secretase to form truncated Aβ17–40/42 peptides or by β-secretase leading to the formation of the truncated Aβ1–16. In the amyloidogenic pathway, APP is cleaved consecutively by the β- and γ-secretases leading to the formation of full-length Aβ1–40/42 peptides. According to the amyloid cascade hypothesis, the Aβ peptide would be further able to interact with metal ions present in the brain and form oligomers and then fibrils, found in the senile plaques in vivo.
